RHEA:41239: a N-[omega-(9Z,12Z)-octadecadienoyloxy]-acylsphin-4E-enine + O2 = a N-[omega-(9R)-hydroperoxy-(10E,12Z)-octadecadienoyloxy]-acylsphin-4E-enine

Left side:
- a N-[omega-(9Z,12Z)-octadecadienoyloxy]-acylsphin-4E-enine [N-[ω-(linoleoyloxy)]acylsphin-4-enine]: CHEBI:77888; formula C37H67NO5R, charge 0; SMILES CCCCC/C=C\C/C=C\CCCCCCCC(=O)O*C(=O)N[C@@H](CO)[C@H](O)/C=C/CCCCCCCCCCCCC
- O2 [dioxygen]: CHEBI:15379; formula O2, charge 0; SMILES O=O
Right side:
- a N-[omega-(9R)-hydroperoxy-(10E,12Z)-octadecadienoyloxy]-acylsphin-4E-enine [N-[ω-(9R)-hydroperoxy(10E,12Z)-octadecadienoyloxy]acylsphin-4-enine]: CHEBI:77889; formula C37H67NO7R, charge 0; SMILES CCCCC/C=C\C=C\[C@@H](CCCCCCCC(=O)O*C(=O)N[C@@H](CO)[C@H](O)/C=C/CCCCCCCCCCCCC)OO
Reaction SMILES (left to right): CCCCC/C=C\C/C=C\CCCCCCCC(=O)O*C(=O)N[C@@H](CO)[C@H](O)/C=C/CCCCCCCCCCCCC.O=O>>CCCCC/C=C\C=C\[C@@H](CCCCCCCC(=O)O*C(=O)N[C@@H](CO)[C@H](O)/C=C/CCCCCCCCCCCCC)OO
Status: approved, chemically balanced.

Enzymes curated in Swiss-Prot (3 proteins, 3 organisms):
- Homo sapiens (Human): ALOX12B, Arachidonate 12-lipoxygenase, 12R-type (O75342; physiological direction left-to-right; experimental; PMID:21558561)
- Mus musculus (Mouse): Alox12b, Arachidonate 12-lipoxygenase, 12R-type (O70582; physiological direction left-to-right; by similarity)
- Rattus norvegicus (Rat): Alox12b, Arachidonate 12-lipoxygenase, 12R-type (Q2KMM4; physiological direction left-to-right; by similarity)

Literature: PMID:21558561
